MNXR201150: reaction in the MetaNetX namespace

Reaction: 4 S-adenosyl-L-homocysteine + 8 diphosphate + PF1022D + 8 H(+) + 8 AMP = 4 L-leucine + 4 S-adenosyl-L-methionine + 3 (R)-lactate + 8 ATP + (R)-3-phenyllactate
Mass and charge balanced.
Compounds:
- S-adenosyl-L-homocysteine (MNXM1102167; chebi:57856), C14H20N6O5S, charge 0, SMILES NC1=NC=NC2=C1N=CN2[C@@H]1O[C@H](CSCC[C@H]([NH3+])C(=O)[O-])[C@@H](O)[C@H]1O
- diphosphate (MNXM11; chebi:33019), HO7P2, charge -3, SMILES [H]OP(=O)([O-])OP(=O)([O-])[O-]
- PF1022D (MNXM1372911; chebi:180464), C46H72N4O12, charge 0, SMILES CC(C)C[C@H]1C(=O)O[C@H](C)C(=O)N(C)[C@@H](CC(C)C)C(=O)O[C@H](CC2=CC=CC=C2)C(=O)N(C)[C@@H](CC(C)C)C(=O)O[C@H](C)C(=O)N(C)[C@@H](CC(C)C)C(=O)O[C@H](C)C(=O)N1C
- H(+) (MNXM1; mnx:PROTON), H, charge 1, SMILES [H+]
- AMP (MNXM728294; chebi:456215), C10H12N5O7P, charge -2, SMILES NC1=NC=NC2=C1N=CN2[C@@H]1O[C@H](COP(=O)([O-])[O-])[C@@H](O)[C@H]1O
- L-leucine (MNXM1106761; chebi:57427), C6H13NO2, charge 0, SMILES CC(C)C[C@H]([NH3+])C(=O)[O-]
- S-adenosyl-L-methionine (MNXM1363767; chebi:59789), C15H23N6O5S, charge 1, SMILES C[S+](CC[C@H]([NH3+])C(=O)[O-])C[C@H]1O[C@@H](N2C=NC3=C2N=CN=C3N)[C@H](O)[C@@H]1O
- (R)-lactate (MNXM1371362; chebi:16004), C3H5O3, charge -1, SMILES C[C@@H](O)C(=O)[O-]
- ATP (MNXM3; chebi:30616), C10H12N5O13P3, charge -4, SMILES NC1=NC=NC2=C1N=CN2[C@@H]1O[C@H](COP(=O)([O-])OP(=O)([O-])OP(=O)([O-])[O-])[C@@H](O)[C@H]1O
- (R)-3-phenyllactate (MNXM726662; chebi:11009), C9H9O3, charge -1, SMILES O=C([O-])[C@H](O)CC1=CC=CC=C1

The same reaction in each source database:
- Rhea 68764: (R)-3-phenyllactate + 3 (R)-lactate + 4 L-leucine + 4 S-adenosyl-L-methionine + 8 ATP = PF1022D + 8 AMP + 4 S-adenosyl-L-homocysteine + 8 diphosphate + 8 H(+)
